Pepsinostreptin
KEGG compound C11610
Also called: N-Isobutyrylpepstatin; Isobutyryl-Val-Val-Sta-Ala-Sta

[Properties]
* Formula: C33H61N5O9
* Exact mass: 671.4469
* Mol weight: 671.87

[Comment]
* Sta = statine =(3S,4S)-4-Amino-3-hydroxy-6-methylheptanoic acid

[Cross-references]
* CAS: 51724-57-3
* PubChem: 13775
* ChEBI: 7988
* J-GLOBAL: J1.943.459A
